The Mitogen-Activated Protein Kinase (MAPK) Cascade (CellML model, repository mehran-ag/BioMLVerify)

Publication: PMID 8816754

This CellML model runs in both OpenCell and COR to reproduce the results given by running the Mathematica description of the model (provided by the original model author) using the Mathematica NDSolve integration algorithm. The units have been checked and they are consistent.
ABSTRACT: The mitogen-activated protein kinase (MAPK) cascade is a highly conserved series of three protein kinases implicated in diverse biological processes. Here we demonstrate that the cascade arrangement has unexpected consequences for the dynamics of MAPK signaling. We solved the rate equations for the cascade numerically and found that MAPK is predicted to behave like a highly cooperative enzyme, even though it was not assumed that any of the enzymes in the cascade were regulated cooperatively. Measurements of MAPK activation in Xenopus oocyte extracts confirmed this prediction. The stimulus/response curve of the MAPK was found to be as steep as that of a cooperative enzyme with a Hill coefficient of 4-5, well in excess of that of the classical allosteric protein hemoglobin. The shape of the MAPK stimulus/ response curve may make the cascade particularly appropriate for mediating processes like mitogenesis, cell fate induction, and oocyte maturation, where a cell switches from one discrete state to another.
The original paper reference is cited below:
Ultrasensitivity in the mitogen-activated protein cascade, Chi-Ying F. Huang and James E. Ferrell, Jr., 1996, Proc. Natl. Acad. Sci. USA , 93, 10078-10083. PubMed ID: 8816754

Component total_concs
  values: mostot = 0.003 micromolar, e1tot = 0.0003 micromolar, e2tot = 0.0003 micromolar, mektot = 1.2 micromolar, mekpasetot = 0.0003 micromolar, mapktot = 1.2 micromolar, mapkpasetot = 0.12 micromolar
Component rate_constants
  values: a1 = 1000 second order rate constant units, a2 = 1000 second order rate constant units, a3 = 1000 second order rate constant units, a4 = 1000 second order rate constant units, a5 = 1000 second order rate constant units, a6 = 1000 second order rate constant units, a7 = 1000 second order rate constant units, a8 = 1000 second order rate constant units, a9 = 1000 second order rate constant units, a10 = 1000 second order rate constant units, d1 = 150 first order rate constant units, d2 = 150 first order rate constant units, d3 = 150 first order rate constant units, d4 = 150 first order rate constant units, d5 = 150 first order rate constant units, d6 = 150 first order rate constant units, d7 = 150 first order rate constant units, d8 = 150 first order rate constant units, d9 = 150 first order rate constant units, d10 = 150 first order rate constant units, k1 = 150 first order rate constant units, k2 = 150 first order rate constant units, k3 = 150 first order rate constant units, k4 = 150 first order rate constant units, k5 = 150 first order rate constant units, k6 = 150 first order rate constant units, k7 = 150 first order rate constant units, k8 = 150 first order rate constant units, k9 = 150 first order rate constant units, k10 = 150 first order rate constant units, l1 = 0.0613 second order rate constant units, l2 = 0.0613 second order rate constant units, l3 = 0.0613 second order rate constant units, l4 = 0.0613 second order rate constant units, l5 = 0.0613 second order rate constant units, l6 = 0.0613 second order rate constant units, l7 = 0.0613 second order rate constant units, l8 = 0.0613 second order rate constant units, l9 = 0.0613 second order rate constant units, l10 = 0.0613 second order rate constant units
Component coefficients
  values: mos_1 = -1, e1_1 = -1, mose1_1 = 1, mose1_2 = -1, mosstar_2 = 1, e1_2 = 1, mosstar_3 = -1, e2_3 = -1, mose2_3 = 1, mosstare2_4 = -1, mos_4 = 1, e2_4 = 1, mek_5 = -1, mosstar_5 = -1, mekmosstar_5 = 1, mekmosstar_6 = -1, mekp_6 = 1, mosstar_6 = 1, mekp_7 = -1, mekpase_7 = -1, mekpmekpase_7 = 1, mekpmekpase_8 = -1, mek_8 = 1, mekpase_8 = 1, mekp_9 = -1, mosstar_9 = -1, mekpmosstar_9 = 1, mekpmosstar_10 = -1, mekpp_10 = 1, mosstar_10 = 1, mekpp_11 = -1, mekpase_11 = -1, mekppmekpase_11 = 1, mekppmekpase_12 = -1, mekp_12 = 1, mekpase_12 = 1, mekpp_13 = -1, mapk_13 = -1, mekppmapk_13 = 1, mekppmapk_14 = -1, mekpp_14 = 1, makp_14 = 1, mapkp_15 = -1, mapkpase_15 = -1, mapkpmapkpase_15 = 1, mapkpmapkpase_16 = -1, mapk_16 = 1, mapkpase_16 = 1, mapkp_17 = -1, mekpp_17 = -1, mapkpmekpp_17 = 1, mapkpmekpp_18 = -1, mapkpp_18 = 1, mekpp_18 = 1, mapkpp_19 = -1, mapkpase_19 = -1, mekppmapkpase_19 = 1, mekppmapkpase_20 = -1, mapkp_20 = 1, mapkpase_20 = 1
Component mos
  values: mos = 0.003 micromolar
  e_1 = e1tot - mose1
  d(mos)/dtime = (-a1) * (mostot - mosstar - mose1 - mosstare2 - mekmosstar - mekstarmosstar) * e_1 + d1 * mose1 + k2 * mosstare2
Component mose1
  values: mose1 = 0 micromolar
  d(mose1)/dtime = a1 * (mostot - mosstar - mose1 - mosstare2 - mekmosstar - mekstarmosstar) * (e1tot - mose1) - (d1 + k1) * mose1
Component mosstar
  values: mosstar = 0 micromolar
  e_2 = e2tot - mosstare2
  mek = mektot - mekstar - mekstarstar - mekstarmekpase - mekstarstarmekpase - mekmosstar - mekstarmosstar - mapkmekstarstar - mapkstarmekstarstar
  d(mosstar)/dtime = (-a2) * mosstar * e_2 + d2 * mosstare2 + k1 * mose1 + (k3 + d3) * mekmosstar - a3 * mosstar * mek + (k5 + d5) * mekstarmosstar - a5 * mekstar * mosstar
Component mosstare2
  values: mosstare2 = 0 micromolar
  d(mosstare2)/dtime = a2 * mosstar * (e2tot - mosstare2) - (d2 + k2) * mosstare2
Component mek
  values: mek = 1.2 micromolar
  d(mek)/dtime = (-a3) * (mektot - mekstar - mekstarstar - mekstarmekpase - mekstarstarmekpase - mekmosstar - mekstarmosstar - mapkmekstarstar - mapkstarmekstarstar) * mosstar + d3 * mekmosstar + k4 * mekstarmekpase
Component mekmosstar
  values: mekmosstar = 0 micromolar
  d(mekmosstar)/dtime = a3 * (mektot - mekstar - mekstarstar - mekstarmekpase - mekstarstarmekpase - mekmosstar - mekstarmosstar - mapkmekstarstar - mapkstarmekstarstar) * mosstar - (d3 + k3) * mekmosstar
Component mekstar
  values: mekstar = 0 micromolar
  mekpase = mekpasetot - mekstarmekpase - mekstarstarmekpase
  d(mekstar)/dtime = (-a4) * mekstar * mekpase + d4 * mekstarmekpase + k3 * mekmosstar + k6 * mekstarstarmekpase + d5 * mekstarmosstar - a5 * mekstar * mosstar
Component mekstarmekpase
  values: mekstarmekpase = 0 micromolar
  d(mekstarmekpase)/dtime = a4 * mekstar * (mekpasetot - mekstarmekpase - mekstarstarmekpase) - (d4 + k4) * mekstarmekpase
Component mekstarmosstar
  values: mekstarmosstar = 0 micromolar
  d(mekstarmosstar)/dtime = a5 * mekstar * mosstar - (d5 + k5) * mekstarmosstar
Component mekstarstar
  values: mekstarstar = 0 micromolar
  mapk = mapktot - mapkstar - mapkstarstar - mapkstarmapkpase - mapkstarstarmapkpase - mapkmekstarstar - mapkstarmekstarstar
  d(mekstarstar)/dtime = k5 * mekstarmosstar - a6 * mekstarstar * (mekpasetot - mekstarmekpase - mekstarstarmekpase) + d6 * mekstarstarmekpase - a7 * mekstarstar * mapk + (d7 + k7) * mapkmekstarstar + (d9 + k9) * mapkstarmekstarstar - a9 * mapkstar * mekstarstar
Component mekstarstarmekpase
  values: mekstarstarmekpase = 0 micromolar
  d(mekstarstarmekpase)/dtime = a6 * mekstarstar * (mekpasetot - mekstarmekpase - mekstarstarmekpase) - (d6 + k6) * mekstarstarmekpase
Component mapk
  values: mapk = 1.2 micromolar
  d(mapk)/dtime = (-a7) * (mapktot - mapkstar - mapkstarstar - mapkstarmapkpase - mapkstarstarmapkpase - mapkmekstarstar - mapkstarmekstarstar) * mekstarstar + d7 * mapkmekstarstar + k8 * mapkstarmapkpase
Component mapkmekstarstar
  values: mapkmekstarstar = 0 micromolar
  d(mapkmekstarstar)/dtime = a7 * (mapktot - mapkstar - mapkstarstar - mapkstarmapkpase - mapkstarstarmapkpase - mapkmekstarstar - mapkstarmekstarstar) * mekstarstar - (d7 + k7) * mapkmekstarstar
Component mapkstar
  values: mapkstar = 0 micromolar
  mapkpase = mapkpasetot - mapkstarmapkpase - mapkstarstarmapkpase
  d(mapkstar)/dtime = k7 * mapkmekstarstar - a8 * mapkstar * mapkpase + d8 * mapkstarmapkpase - a9 * mapkstar * mekstarstar + d9 * mapkstarmekstarstar + k10 * mapkstarstarmapkpase
Component mapkstarmekstarstar
  values: mapkstarmekstarstar = 0 micromolar
  d(mapkstarmekstarstar)/dtime = a9 * mapkstar * mekstarstar - (d9 + k9) * mapkstarmekstarstar
Component mapkstarstar
  values: mapkstarstar = 0 micromolar
  d(mapkstarstar)/dtime = (-a10) * mapkstarstar * (mapkpasetot - mapkstarmapkpase - mapkstarstarmapkpase) + d10 * mapkstarstarmapkpase + k9 * mapkstarmekstarstar
Component mapkstarmapkpase
  values: mapkstarmapkpase = 0 micromolar
  d(mapkstarmapkpase)/dtime = a8 * mapkstar * (mapkpasetot - mapkstarmapkpase - mapkstarstarmapkpase) - (d8 + k8) * mapkstarmapkpase
Component mapkstarstarmapkpase
  values: mapkstarstarmapkpase = 0 micromolar
  d(mapkstarstarmapkpase)/dtime = a10 * mapkstarstar * (mapkpasetot - mapkstarmapkpase - mapkstarstarmapkpase) - (d10 + k10) * mapkstarstarmapkpase